Ortholog: L-arabinose 1-dehydrogenase [NAD(P)+]
KEGG ortholog K19660
Symbol: araDH
EC: 1.1.1.376

Reactions catalysed:
- L-Arabinose + NAD+ <=> L-Arabinono-1,4-lactone + NADH + H+ (R01757)
- L-Arabinose + NADP+ <=> L-Arabinono-1,4-lactone + NADPH + H+ (R10787)

Pathways:
- Ascorbate and aldarate metabolism (map00053)
- Metabolic pathways (map01100)

Functional classification:
- Enzymes > 1. Oxidoreductases > 1.1  Acting on the CH-OH group of donors > 1.1.1  With NAD+ or NADP+ as acceptor > 1.1.1.376  L-arabinose 1-dehydrogenase [NAD(P)+]

Cross-references:
- COG: COG0451

References:
- Johnsen U et al. L-Arabinose degradation pathway in the haloarchaeon Haloferax volcanii involves a novel type of L-arabinose dehydrogenase. Extremophiles 17:897-909 (2013) doi:10.1007/s00792-013-0572-2
